Straboviridae homing endonuclease
KEGG ortholog K27656

[Functional classification]
KEGG Orthology (KO) > Not Included in Pathway or Brite > Unclassified: genetic information processing > Viral proteins
